Pathway figure: Homologous recombination
Paper: Multifaceted Influence of Histone Deacetylases on DNA Damage Repair: Implications for Hepatocellular Carcinoma. Gan Du, et al. J Clin Transl Hepatol. 2023 Feb 28;11(1):231-243. PMC9647118, F2
Candidate Homo sapiens genes, from OCR of the figure and alias matching: EXO1, SAMD9L, PALB2, BRCA2, BARD1, RAD51

Caption: Schematic of DNA double-strand breaks (DSBs) and their repair by homologous recombination. CtIP and MRN bind to the 3′-overhang single-stranded DNA as initiators to regulate nucleases EXO1 and BLM/DNA2, which carry out further resection of DNA and recruit RPA. The recombinase RAD51 replaces phosphorylated RPA and interacts with BARD1, PALB2 and BRCA2, initiating the SDSA pathway or DSBR pathway to repair DNA. DSB, double strand break; CtIP, human C-terminal binding protein; MRN, constituted by MRE11, RAD50 and NBS1; EXO1, Exonuclease 1; BLM, Bloom; DNA2, DNA replication ATP-dependent helicase/nuclease 2; RPA, Replication Protein A; BARD1, BRCA1-associated RING domain 1; PALB2, Partner and Localizer of BRCA2; BRCA2, breast cancer 2; SDSA, synthesis-dependent strand annealing; DSBR, double-strand break repair.
